FAM157A (Homo sapiens): relations recorded in Comparative Toxicogenomics Database

FAM157A is affected by N(alpha)-methyl-L-tryptophan [PMID 31054353]; acrylamide [PMID 32763439]; aflatoxin B1 [PMID 27153756]; all-trans-retinoic acid [PMID 33167477]; beauvericin [PMID 32407736]; benzo[a]pyrene [PMID 27901495]; enniatin [PMID 32407736].